# CI assembly factors

Organism: Homo sapiens
Source: MitoCarta3.0 (Rath et al. 2021, PMID:33174596)

Members (22):
- ACAD9 (acyl-CoA dehydrogenase family member 9): (inner membrane)
- AIFM1 (apoptosis inducing factor mitochondria associated 1): (inner membrane)
- COA1 (cytochrome c oxidase assembly factor 1): (inner membrane)
- DMAC1 (distal membrane arm assembly component 1): (inner membrane)
- DMAC2 (distal membrane arm assembly component 2): (inner membrane)
- ECSIT (ECSIT signaling integrator): (inner membrane)
- FOXRED1 (FAD dependent oxidoreductase domain containing 1): (inner membrane)
- LYRM2 (LYR motif containing 2): (matrix)
- NDUFAF1 (NADH:ubiquinone oxidoreductase complex assembly factor 1): (inner membrane)
- NDUFAF2 (NADH:ubiquinone oxidoreductase complex assembly factor 2): (inner membrane)
- NDUFAF3 (NADH:ubiquinone oxidoreductase complex assembly factor 3): (inner membrane)
- NDUFAF4 (NADH:ubiquinone oxidoreductase complex assembly factor 4): (inner membrane)
- NDUFAF5 (NADH:ubiquinone oxidoreductase complex assembly factor 5): (inner membrane)
- NDUFAF6 (NADH:ubiquinone oxidoreductase complex assembly factor 6): (inner membrane)
- NDUFAF7 (NADH:ubiquinone oxidoreductase complex assembly factor 7): (inner membrane)
- NDUFAF8 (NADH:ubiquinone oxidoreductase complex assembly factor 8): (intermembrane space)
- NUBPL (NUBP iron-sulfur cluster assembly factor, mitochondrial): (matrix)
- TIMMDC1 (translocase of inner mitochondrial membrane domain containing 1): (inner membrane)
- TMEM126A (transmembrane protein 126A): (inner membrane)
- TMEM126B (transmembrane protein 126B): (inner membrane)
- TMEM186 (transmembrane protein 186): (inner membrane)
- TMEM70 (transmembrane protein 70): (inner membrane)

Parent terms: is a Complex I
